Cofactor and Prosthetic Group Biosynthesis in Blattabacterium cuenoti
Subsystem of Ponce-de-Léon2013 - Genome scale metabolic model for Blattabacterium cuenoti (iMP240) (BioModels MODEL1311070000), a genome-scale metabolic model of Blattabacterium cuenoti. It holds 54 reactions and 45 genes.

- chorismate_C10H8O6 + L-Glutamine_C5H10N2O3 -> 4-amino-4-deoxychorismate_C10H10NO5 + L-Glutamate_C5H8NO4 in the cytosol. 4-amino-4-deoxychorismate synthase (EC 4.1.3.38), encoded by (BLBBGE_421) and (BLBBGE_422).
- 4-amino-4-deoxychorismate_C10H10NO5 <-> 4-Aminobenzoate_C7H6NO2 + H+_H + Pyruvate_C3H3O3 in the cytosol. 4-aminobenzoate synthase (EC 4.1.3.38), encoded by BLBBGE_455.
- 4-Aminobenzoate_C7H6NO2 + 6-hydroxymethyl-dihydropterin pyrophosphate_C7H8N5O8P2 -> Dihydropteroate_C14H13N6O3 + Diphosphate_HO7P2 in the cytosol. dihydropteroate synthase (EC 2.5.1.15), encoded by BLBBGE_102.
- ATP_C10H12N5O13P3 + Dihydropteroate_C14H13N6O3 + L-Glutamate_C5H8NO4 -> ADP_C10H12N5O10P2 + 7,8-Dihydrofolate_C19H19N7O6 + H+_H + Phosphate_HO4P in the cytosol. dihydrofolate synthase (EC 6.3.2.12), encoded by BLBBGE_182.
- 7,8-Dihydrofolate_C19H19N7O6 + H+_H + Nicotinamide adenine dinucleotide phosphate - reduced_C21H26N7O17P3 <-> Nicotinamide adenine dinucleotide phosphate_C21H25N7O17P3 + 5,6,7,8-Tetrahydrofolate_C19H21N7O6 in the cytosol. dihydrofolate reductase (EC 1.5.1.3), encoded by BLBBGE_449.
- 5-Amino-6-(5'-phosphoribosylamino)uracil_C9H13N4O9P + H+_H + Nicotinamide adenine dinucleotide phosphate - reduced_C21H26N7O17P3 -> 5-Amino-6-(5'apos;-phosphoribitylamino)uracil_C9H15N4O9P + Nicotinamide adenine dinucleotide phosphate_C21H25N7O17P3 in the cytosol. 5-amino-6-(5-phosphoribosylamino)uracil reductase (EC 1.1.1.193), encoded by BLBBGE_143.
- 5-Amino-6-(5'apos;-phosphoribitylamino)uracil_C9H15N4O9P + H2O_H2O -> 4-(1-D-Ribitylamino)-5-aminouracil_C9H16N4O6 + Phosphate_HO4P in the cytosol. pyrimidine phosphatase (EC 3.1.3.-), encoded by BLBBGE_076.
- 4-(1-D-Ribitylamino)-5-aminouracil_C9H16N4O6 + 3,4-dihydroxy-2-butanone 4-phosphate_C4H7O6P -> 6,7-Dimethyl-8-(1-D-ribityl)lumazine_C13H18N4O6 + 2 H2O_H2O + Phosphate_HO4P in the cytosol. riboflavin synthase (EC 2.5.1.9), encoded by BLBBGE_076.
- 2 6,7-Dimethyl-8-(1-D-ribityl)lumazine_C13H18N4O6 -> 4-(1-D-Ribitylamino)-5-aminouracil_C9H16N4O6 + Riboflavin_C17H20N4O6 in the cytosol. riboflavin synthase (EC 2.5.1.9), encoded by BLBBGE_547.
- ATP_C10H12N5O13P3 + Riboflavin_C17H20N4O6 -> ADP_C10H12N5O10P2 + FMN_C17H19N4O9P + H+_H in the cytosol. riboflavin kinase (EC 2.7.1.26), encoded by BLBBGE_072.
- ATP_C10H12N5O13P3 + FMN_C17H19N4O9P + H+_H -> Flavin adenine dinucleotide oxidized_C27H31N9O15P2 + Diphosphate_HO7P2 in the cytosol. FMN adenylyltransferase (EC 2.7.7.2), encoded by BLBBGE_072.
- H+_H + O-Succinylbenzoyl-CoA_C32H39N7O20P3S -> 1,4-dihydroxy-2-napthoyl-CoA_C32H38N7O19P3S + H2O_H2O in the cytosol. 1,4-dihydroxy-2-napthoyl-CoA synthase (EC 4.1.3.36), encoded by BLBBGE_267.
- 1,4-dihydroxy-2-napthoyl-CoA_C32H38N7O19P3S + H2O_H2O -> Coenzyme A_C21H32N7O16P3S + H+_H + 1,4-Dihydroxy-2-naphthoate_C11H7O4 in the cytosol. naphthoate synthase (EC 3.1.2.28), encoded by BLBBGE_267.
- ATP_C10H12N5O13P3 + Coenzyme A_C21H32N7O16P3S + o-Succinylbenzoate_C11H8O5 -> AMP_C10H12N5O7P + Diphosphate_HO7P2 + O-Succinylbenzoyl-CoA_C32H39N7O20P3S in the cytosol. o-succinylbenzoate-CoA ligase (EC 6.2.1.26), encoded by BLBBGE_271.
- 1,4-Dihydroxy-2-naphthoate_C11H7O4 + all-trans-Octaprenyl diphosphate_C40H65O7P2 -> 2-Demethylmenaquinone 8_C50H70O2 + CO2_CO2 + H+_H + Diphosphate_HO7P2 in the cytosol. 1,4-dihydroxy-2-naphthoate octaprenyltransferase (EC 2.5.1.74), encoded by BLBBGE_268.
- 2,5-Diamino-6-(ribosylamino)-4-(3H)-pyrimidinone 5'-phosphate_C9H14N5O8P + H+_H + H2O_H2O -> 5-Amino-6-(5'-phosphoribosylamino)uracil_C9H13N4O9P + Ammonium_H4N in the cytosol. diaminohydroxyphosphoribosylaminopryrimidine deaminase (25drapp) (EC 3.5.4.26), encoded by BLBBGE_143.
- ATP_C10H12N5O13P3 + Deamino-NAD+_C21H24N6O15P2 + Ammonium_H4N -> AMP_C10H12N5O7P + H+_H + Nicotinamide adenine dinucleotide_C21H26N7O14P2 + Diphosphate_HO7P2 in the cytosol. NAD synthase (nh3) (EC 6.3.1.5), encoded by BLBBGE_571.
- Glyceraldehyde 3-phosphate_C3H5O6P + H+_H + Pyruvate_C3H3O3 -> CO2_CO2 + 1-deoxy-D-xylulose 5-phosphate_C5H9O7P in the cytosol. 1-deoxy-D-xylulose 5-phosphate synthase (EC 2.2.1.7), encoded by BLBBGE_404.
- 1-deoxy-D-xylulose 5-phosphate_C5H9O7P + Nicotinamide adenine dinucleotide_C21H26N7O14P2 + O-Phospho-4-hydroxy-L-threonine_C4H8NO7P -> CO2_CO2 + H+_H + 2 H2O_H2O + Nicotinamide adenine dinucleotide - reduced_C21H27N7O14P2 + Pyridoxine 5'-phosphate_C8H10NO6P + Phosphate_HO4P in the cytosol. Pyridoxine 5'apos-phosphate synthase (EC 1.1.1.262, 2.6.99.2), encoded by BLBBGE_015 and BLBBGE_075.
- Dihydroneopterin monophosphate_C9H12N5O7P + H2O_H2O -> Dihydroneopterin_C9H13N5O4 + Phosphate_HO4P in the cytosol. Dihydroneopterin monophosphate dephosphorylase (EC 3.6.1.-), no gene assigned.
- Dihydroneopterin_C9H13N5O4 <-> 6-hydroxymethyl dihydropterin_C7H9N5O2 + Glycolaldehyde_C2H4O2 in the cytosol. dihydroneopterin aldolase (EC 4.1.2.25), encoded by BLBBGE_292.
- 6-hydroxymethyl dihydropterin_C7H9N5O2 + ATP_C10H12N5O13P3 -> 6-hydroxymethyl-dihydropterin pyrophosphate_C7H8N5O8P2 + AMP_C10H12N5O7P + H+_H in the cytosol. 6-hydroxymethyl-dihydropterin pyrophosphokinase (EC 2.7.6.3), encoded by BLBBGE_627.
- D-Erythrose 4-phosphate_C4H7O7P + H2O_H2O + Nicotinamide adenine dinucleotide_C21H26N7O14P2 <-> 4-Phospho-D-erythronate_C4H6O8P + 2 H+_H + Nicotinamide adenine dinucleotide - reduced_C21H27N7O14P2 in the cytosol. Erythrose 4-phosphate dehydrogenase (EC 1.2.1.72), encoded by BLBBGE_043.
- 4-Phospho-D-erythronate_C4H6O8P + Nicotinamide adenine dinucleotide_C21H26N7O14P2 <-> H+_H + Nicotinamide adenine dinucleotide - reduced_C21H27N7O14P2 + 2-Oxo-3-hydroxy-4-phosphobutanoate_C4H4O8P in the cytosol. Erythronate 4-phosphate (4per) dehydrogenase (EC 1.1.1.290), encoded by BLBBGE_283.
- ATP_C10H12N5O13P3 + H+_H + Nicotinate D-ribonucleotide_C11H12NO9P -> Deamino-NAD+_C21H24N6O15P2 + Diphosphate_HO7P2 in the cytosol. nicotinate-nucleotide adenylyltransferase (EC 2.7.7.18), encoded by BLBBGE_327.
- ATP_C10H12N5O13P3 + Deamino-NAD+_C21H24N6O15P2 + L-Glutamine_C5H10N2O3 + H2O_H2O -> AMP_C10H12N5O7P + L-Glutamate_C5H8NO4 + H+_H + Nicotinamide adenine dinucleotide_C21H26N7O14P2 + Diphosphate_HO7P2 in the cytosol. NAD synthase (glutamine) (EC 6.3.5.1), encoded by BLBBGE_571.
- L-Glutamate_C5H8NO4 + 2-Oxo-3-hydroxy-4-phosphobutanoate_C4H4O8P <-> 2-Oxoglutarate_C5H4O5 + O-Phospho-4-hydroxy-L-threonine_C4H8NO7P in the cytosol. O-Phospho-4-hydroxy-L-threonine:2-oxoglutarate aminotransferase (EC 2.6.1.52), encoded by BLBBGE_428 or BLBBGE_144.
- Isochorismate_C10H8O6 + 2-Oxoglutarate_C5H4O5 + 2 H+_H -> CO2_CO2 + 5-enolpyruvoyl-6-hydroxy-2-succinyl-3-cyclohexene-1-carboxylate_C14H14O9 in the cytosol. 2-succinyl-5-enolpyruvyl-6-hydroxy-3-cyclohexene-1-carboxylate synthase (EC 2.2.1.9), encoded by BLBBGE_056.
- 5-enolpyruvoyl-6-hydroxy-2-succinyl-3-cyclohexene-1-carboxylate_C14H14O9 -> H+_H + 2-Succinyl-6-hydroxy-2,4-cyclohexadiene-1-carboxylate_C11H10O6 + Pyruvate_C3H3O3 in the cytosol. 2-succinyl-6-hydroxy-2,4-cyclohexadiene 1-carboxylate synthase (EC 4.2.99.20), encoded by BLBBGE_131.
- 2-Succinyl-6-hydroxy-2,4-cyclohexadiene-1-carboxylate_C11H10O6 -> H2O_H2O + o-Succinylbenzoate_C11H8O5 in the cytosol. O-succinylbenzoate-CoA synthase (EC 4.2.1.113), encoded by BLBBGE_270.
- 2-Amino-4-hydroxy-6-(erythro-1,2,3-trihydroxypropyl)dihydropteridine triphosphate_C9H12N5O13P3 + H2O_H2O -> Dihydroneopterin monophosphate_C9H12N5O7P + H+_H + Diphosphate_HO7P2 in the cytosol. Dihydroneopterin triphosphate pyrophosphatase (EC 3.6.1.-), no gene assigned.
- N-((R)-4-Phosphopantothenoyl)-L-cysteine_C12H20N2O9PS + H+_H -> CO2_CO2 + Pantetheine 4'-phosphate_C11H21N2O7PS in the cytosol. phosphopantothenoylcysteine decarboxylase (EC 4.1.1.36), no gene assigned.
- ATP_C10H12N5O13P3 + H+_H + Pantetheine 4'-phosphate_C11H21N2O7PS -> Dephospho-CoA_C21H33N7O13P2S + Diphosphate_HO7P2 in the cytosol. pantetheine-phosphate adenylyltransferase (EC 2.7.7.3), encoded by BLBBGE_286.
- ATP_C10H12N5O13P3 + Dephospho-CoA_C21H33N7O13P2S -> ADP_C10H12N5O10P2 + Coenzyme A_C21H32N7O16P3S + H+_H in the cytosol. dephospho-CoA kinase (EC 2.7.1.24), encoded by BLBBGE_196.
- GTP_C10H12N5O14P3 + H2O_H2O -> 2-Amino-4-hydroxy-6-(erythro-1,2,3-trihydroxypropyl)dihydropteridine triphosphate_C9H12N5O13P3 + H+_H + Formate_CH1O2 in the cytosol. GTP cyclohydrolase I (EC 3.5.4.16), encoded by BLBBGE_570.
- GTP_C10H12N5O14P3 + 3 H2O_H2O -> 2,5-Diamino-6-(ribosylamino)-4-(3H)-pyrimidinone 5'-phosphate_C9H14N5O8P + Formate_CH1O2 + 2 H+_H + Diphosphate_HO7P2 in the cytosol. GTP cyclohydrolase II (25drapp) (EC 3.5.4.25), encoded by BLBBGE_323.
- H2O_H2O + 4 Porphobilinogen_C10H13N2O4 -> Hydroxymethylbilane_C40H38N4O17 + 4 Ammonium_H4N in the cytosol. hydroxymethylbilane synthase (EC 4.3.1.8), encoded by BLBBGE_573.
- Hydroxymethylbilane_C40H38N4O17 -> H2O_H2O + Uroporphyrinogen III_C40H36N4O16 in the cytosol. uroporphyrinogen-III synthase (EC 4.2.1.75), encoded by BLBBGE_290 or BLBBGE_576.
- ATP_C10H12N5O13P3 + H2O_H2O + Nicotinate_C6H4NO2 + 5-Phospho-alpha-D-ribose 1-diphosphate_C5H8O14P3 -> ADP_C10H12N5O10P2 + Nicotinate D-ribonucleotide_C11H12NO9P + Phosphate_HO4P + Diphosphate_HO7P2 in the cytosol. nicotinic acid mononucleotide pyrophosphorylase (EC 2.4.2.11), encoded by BLBBGE_208.
- 2 S-Adenosyl-L-methionine_C15H23N6O5S + Uroporphyrinogen III_C40H36N4O16 -> 2 S-Adenosyl-L-homocysteine_C14H20N6O5S + dihydrosirohydrochlorin + H+_H in the cytosol. Uroporphyrinogen methyltransferase (EC 2.1.1.107), encoded by BLBBGE_278.
- dihydrosirohydrochlorin + Nicotinamide adenine dinucleotide_C21H26N7O14P2 -> H+_H + Nicotinamide adenine dinucleotide - reduced_C21H27N7O14P2 + sirohydrochlorin in the cytosol. Sirohydrochlorin dehydrogenase (NAD) (EC 1.3.1.76), encoded by BLBBGE_281.
- Fe2+_Fe + sirohydrochlorin -> 3 H+_H + Siroheme in the cytosol. Sirohydrochlorin ferrochetalase (EC 4.99.1.4), encoded by BLBBGE_278.
- O2_O2 + Pyridoxine 5'-phosphate_C8H10NO6P -> Hydrogen peroxide_H2O2 + Pyridoxal 5'apos-phosphate_C8H8NO6P in the cytosol. pyridoxine 5'apos-phosphate oxidase (EC 1.4.3.5), encoded by BLBBGE_050.
- 2-Demethylmenaquinol 8_C50H72O2 + S-Adenosyl-L-methionine_C15H23N6O5S -> S-Adenosyl-L-homocysteine_C14H20N6O5S + H+_H + Menaquinol 8_C51H74O2 in the cytosol. S-adenosylmethione:2-demthylmenaquinole methyltransferase (menaquinone 8) (EC 2.1.1.163), encoded by BLBBGE_110.
- D-Ribulose 5-phosphate_C5H9O8P -> 3,4-dihydroxy-2-butanone 4-phosphate_C4H7O6P + Formate_CH1O2 + H+_H in the cytosol. 3,4-Dihydroxy-2-butanone-4-phosphate synthase (EC 4.1.99.12), encoded by BLBBGE_323.
- chorismate_C10H8O6 -> Isochorismate_C10H8O6 in the cytosol. Isochorismate Synthase (EC 5.4.4.2), encoded by BLBBGE_192.
- Isopentenyl diphosphate_C5H9O7P2 -> Dimethylallyl diphosphate_C5H9O7P2 in the cytosol. isopentenyl-diphosphate D-isomerase (EC 5.3.3.2), encoded by BLBBGE_190.
- Dimethylallyl diphosphate_C5H9O7P2 + Isopentenyl diphosphate_C5H9O7P2 -> Geranyl diphosphate_C10H17O7P2 + Diphosphate_HO7P2 in the cytosol. dimethylallyltranstransferase (EC 2.5.1.1), no gene assigned.
- Geranyl diphosphate_C10H17O7P2 + Isopentenyl diphosphate_C5H9O7P2 -> Farnesyl diphosphate_C15H25O7P2 + Diphosphate_HO7P2 in the cytosol. geranyltranstransferase (EC 2.5.1.10), no gene assigned.
- Farnesyl diphosphate_C15H25O7P2 + 5 Isopentenyl diphosphate_C5H9O7P2 -> all-trans-Octaprenyl diphosphate_C40H65O7P2 + 5 Diphosphate_HO7P2 in the cytosol. Octaprenyl pyrophosphate synthase (EC 2.5.1.29), encoded by BLBBGE_303.
- Farnesyl diphosphate_C15H25O7P2 + 8 Isopentenyl diphosphate_C5H9O7P2 -> 8 Diphosphate_HO7P2 + Undecaprenyl diphosphate_C55H89O7P2 in the cytosol. Undecaprenyl diphosphate synthase (EC 2.5.1.31), encoded by BLBBGE_087.
- ATP_C10H12N5O13P3 + Nicotinamide adenine dinucleotide_C21H26N7O14P2 -> ADP_C10H12N5O10P2 + H+_H + Nicotinamide adenine dinucleotide phosphate_C21H25N7O17P3 in the cytosol. NAD kinase (EC 2.7.1.23), encoded by BLBBGE_086.
- ATP_C10H12N5O13P3 + (R)-Pantothenate_C9H16NO5 -> D-4'apos-Phosphopantothenate_C9H15NO8P + ADP_C10H12N5O10P2 + H+_H in the cytosol. pantothenate kinase (EC 2.7.1.33), encoded by BLBBGE_132.
- D-4'apos-Phosphopantothenate_C9H15NO8P + CTP_C9H12N3O14P3 + L-Cysteine_C3H7NO2S -> N-((R)-4-Phosphopantothenoyl)-L-cysteine_C12H20N2O9PS + CMP_C9H12N3O8P + H+_H + Diphosphate_HO7P2 in the cytosol. phosphopantothenate-cysteine ligase (EC 6.3.2.5), no gene assigned.

Genes: BLBBGE_455, BLBBGE_421, BLBBGE_422, BLBBGE_110, BLBBGE_143, BLBBGE_323, BLBBGE_449, BLBBGE_182, BLBBGE_268, BLBBGE_267, BLBBGE_292, BLBBGE_102, BLBBGE_196, BLBBGE_404, BLBBGE_043, BLBBGE_072, BLBBGE_570, BLBBGE_573, BLBBGE_627, BLBBGE_192, BLBBGE_190, BLBBGE_086, BLBBGE_571, BLBBGE_208, BLBBGE_327, BLBBGE_303, BLBBGE_428, BLBBGE_144, BLBBGE_050, BLBBGE_015, BLBBGE_075, BLBBGE_283, BLBBGE_076, BLBBGE_132, BLBBGE_286, BLBBGE_547, BLBBGE_056, BLBBGE_131, BLBBGE_281, BLBBGE_278, BLBBGE_271, BLBBGE_270, BLBBGE_087, BLBBGE_290, BLBBGE_576